# TCP1
Organism: Homo sapiens

Complexes listed under this subunit:
TCP1, CCT6A, CCT5, CCT3, CCT8, CCT4, CCT2, CCT6B, CCT7, WRAP53 [KEGG-MEDICUS]
TCP1 x2, CCT6A x2, CCT5 x2, CCT3 x2, CCT8 x2, CCT4 x2, CCT2 x2, PDCL, CCT7 x2 [PDB; PDB:8sff]
TCP1 x2, CCT6A x2, CCT5 x2, CCT3 x2, CCT8 x2, CCT4 x2, CCT2 x2, TUBB2A, CCT7 x2 [PDB; PDB:7nvn]
TCP1 x2, CCT6A x2, CCT5 x2, CCT3 x2, CCT8 x2, CCT4 x2, ACTG1, CCT2 x2, CCT7 x2, PDCL3 [PDB; PDB:7nvm]
BBS-chaperonin complex: TCP1, CCT5, CCT3, CCT8, CCT4, CCT2, BBS12, BBS7, BBS10, MKKS [CORUM; PMID 20080638]
TCP1 x2, CCT6A x2, CCT5 x2, CCT3 x2, CCT8 x2, CCT4 x2, CCT2 x2, CCT7 x2, PDCL3 x2 [PDB; PDB:8i9u, PDB:8i1u]
chaperonin-containing T-complex: TCP1, CCT6A, CCT5, CCT3, CCT8, CCT4, CCT2, CCT6B, CCT8L2, CCT7 [Compleat; PMID 7908441]
TUBB, TCP1 x2, CCT6A x2, CCT5 x2, CCT3 x2, CCT8 x2, CCT4 x2, CCT2 x2, CCT7 x2 [PDB; PDB:7x0s, PDB:7trg, PDB:7tub, PDB:7ttn, PDB:7ttt]
GNB5, TCP1 x2, CCT6A x2, CCT5 x2, CCT3 x2, CCT8 x2, CCT4 x2, CCT2 x2, CCT7 x2 [PDB; PDB:8she, PDB:8sg9, PDB:8shd, PDB:8sgl, PDB:8shn]
HT_DM_Cluster32: TCP1, CCT5, CCT8, CCT4, CCT2, CYP24A1, DCAF12, DCAF12L1, DCAF12L2, PDCL2, CCT8L2, CCT7, PDCL3 [Compleat; PMID 22036573]
GNB5, TCP1 x2, CCT6A x2, CCT5 x2, CCT3 x2, CCT8 x2, CCT4 x2, CCT2 x2, PDCL, CCT7 x2 [PDB; PDB:8sha, PDB:8sh9, PDB:8shf, PDB:8shp, PDB:8sht, PDB:8shq, PDB:8shg, PDB:8sg8]
PFDN6, PFDN1, TCP1 x2, CCT6A x2, CCT5 x2, CCT3 x2, CCT8 x2, CCT4 x2, VBP1, CCT2 x2, PFDN5, CCT7 x2, PFDN4, PFDN2 [PDB; PDB:7wu7, PDB:6nrc, PDB:6nr8, PDB:6nr9, PDB:6nrb, PDB:6nrd]
TRiC: TCP1 x2, CCT6A x2, CCT5 x2, CCT3 x2, CCT8 x2, CCT4 x2, CCT2 x2, CCT7 x2 [CORUM, Compleat, ComplexPortal, PDB, SIGNOR; PMID 9250675, 14755292, 9013858, 22133715, 25936650; PDB:7nvl, PDB:8hki, PDB:7x7y, PDB:7nvo, PDB:7x0a, PDB:7lum, PDB:7x3u, PDB:7wz3]